YNCH0016C (SGD:S000006768)
GO-CAM causal activity model. Organism: Saccharomyces cerevisiae S288C.

Annotated activities:
- YNCH0016C acts in translational elongation [curator inference: PMID 9023104]
- YNCH0016C has triplet codon-amino acid adaptor activity [match to sequence model: PMID 9023104]
Other statements:
- YNCH0016C (located in cytosol) [curator inference: PMID 9023104]